beta-D-Gal-(1->4)-beta-D-GlcNAc-(1->3)-[alpha-L-Fuc-(1->2)-beta-D-Gal-(1->4)-beta-D-GlcNAc-(1->6)]-beta-D-Gal-(1->4)-beta-D-GlcNAc-(1->3)-beta-D-Gal-(1->4)-beta-D-Glc-(1<->1')-Cer (Homo sapiens): relations recorded in Recon X
The pairs below are inferred automatically from reactions and complexes. Any citations are for those, not for the pair itself.

beta-D-Gal-(1->4)-beta-D-GlcNAc-(1->3)-[alpha-L-Fuc-(1->2)-beta-D-Gal-(1->4)-beta-D-GlcNAc-(1->6)]-beta-D-Gal-(1->4)-beta-D-GlcNAc-(1->3)-beta-D-Gal-(1->4)-beta-D-Glc-(1<->1')-Cer is produced from GDP-L-fucose(2-) [PMID 10386598]; beta-D-Gal-(1->4)-beta-D-GlcNAc-(1->3)-beta-D-Gal-(1->4)-beta-D-GlcNAc-(1->3)-beta-D-Gal-(1->4)-beta-D-GlcNAc-(1->3)-beta-D-Gal-(1->4)-beta-D-Glc-(1<->1')-Cer [PMID 10386598].
beta-D-Gal-(1->4)-beta-D-GlcNAc-(1->3)-[alpha-L-Fuc-(1->2)-beta-D-Gal-(1->4)-beta-D-GlcNAc-(1->6)]-beta-D-Gal-(1->4)-beta-D-GlcNAc-(1->3)-beta-D-Gal-(1->4)-beta-D-Glc-(1<->1')-Cer is used to produce alpha-L-Fuc-(1->2)-beta-D-Gal-(1->4)-beta-D-GlcNAc-(1->3)-[alpha-L-Fuc-(1->2)-beta-D-Gal-(1->4)-beta-D-GlcNAc-(1->6)]-beta-D-Gal-(1->4)-beta-D-GlcNAc-(1->3)-beta-D-Gal-(1->4)-beta-D-Glc-(1<->1')-Cer [PMID 10386598].
beta-D-Gal-(1->4)-beta-D-GlcNAc-(1->3)-[alpha-L-Fuc-(1->2)-beta-D-Gal-(1->4)-beta-D-GlcNAc-(1->6)]-beta-D-Gal-(1->4)-beta-D-GlcNAc-(1->3)-beta-D-Gal-(1->4)-beta-D-Glc-(1<->1')-Cer reacts with GDP-L-fucose(2-) [PMID 10386598].